Candidate Homo sapiens genes, from OCR of the figure and alias matching: NLRP3, SMAD1, STS, PYCARD, GSDMD, IL1A, IL1B, IL18

Caption: The impact of BSP-1 on MASLD by evaluating its ability to reduce the expression of pyroptosis-related NLRP3/caspase-1/GSDMD pathway in both HFD-induced rat models in vivo and FFA-induced HepG2 cells in vitro
Paper: Bletilla striata polysaccharides ameliorate metabolic-associated fatty liver disease by decreasing the NLRP3 inflammasome and pyroptosis. Tingting Yu, et al. Front Pharmacol. 2025;16(NA). PMC12231352, F9
Pathway figure: Bletilla striata polysaccharides ameliorate metabolic-associated fatty liver disease by decreasing the NLRP3 inflammasome and pyroptosis
